# GPR176
Organism: Homo sapiens
Identifier: Q14439
Protein name: G protein-coupled receptor 176

Regulation collected from pathway and interaction resources:
- AR (Androgen receptor) regulates transcription of GPR176 [HTRIdb; PMID 20610535]

Intercellular roles and location: cell surface, extracellular, plasma membrane, plasma membrane transmembrane, receptor, transmembrane